Lrpprc: innate immunity interactions
Curated in InnateDB. Organism: Mus musculus.

- Tal1 interacts with Lrpprc (physical association; Lrpprc dna). chromatin immunoprecipitation assay, hematopoietic progenitor cell, hematopoietic cell line, PMID 19346495